EC 3.5.99.9: 2-nitroimidazole nitrohydrolase

Reaction catalysed:
- 2-nitroimidazole + H2O = 1,3-dihydro-2H-imidazol-2-one + nitrite + H(+)
Other names: 2NI denitrase; 2NI nitrohydrolase
Comments:
- The enzyme catalyzes the initial step in the biodegradation of 2-nitroimidazole by the soil bacterium Mycobacterium sp. JS330.
Class: Hydrolases (EC 3.-.-.-) > Acting on carbon-nitrogen bonds, other than peptide bonds (EC 3.5.-.-) > In other compounds (EC 3.5.99.-)
Rhea reactions: 2-nitroimidazole + H2O = 1,3-dihydro-2H-imidazol-2-one + nitrite + H(+) (RHEA:34271)

Swiss-Prot proteins (1 in 1 organisms):
- Mycobacterium sp. (strain JS330): nnhA (F4ZCI3)
